a peptidoglycan with D,D cross-links  (mycobacteria) (cpd23186) in ModelSEED biochemistry

formula C198H307N28O87P2R3, charge -10, mass 4542.0; SMILES *O[C@@H]1O[C@H](CO)[C@@H](O[C@@H]2O[C@H](CO)[C@@H](O[C@@H]3O[C@H](CO)[C@@H](O[C@@H]4O[C@H](CO)[C@@H](O*)[C@H](O)[C@H]4NC(C)=O)[C@H](O[C@H](C)C(=O)N[C@@H](C)C(=O)N[C@H](CCC(=O)N[C@@H](CCC[C@@H](NC(=O)[C@@H](C)NC(=O)[C@@H](CCC[C@@H]([NH3+])C(=O)[O-])NC(=O)CC[C@@H](NC(=O)[C@H](C)NC(=O)[C@@H](C)O[C@@H]4[C@@H](NC(C)=O)[C@H](O[C@H]5[C@H](O)[C@@H](NC(C)=O)[C@H](O[C@H]6[C@H](O[C@H](C)C(=O)N[C@@H](C)C(=O)N[C@H](CCC(=O)N[C@@H](CCC[C@@H]([NH3+])C(=O)[O-])C(=O)N[C@H](C)C(=O)[O-])C(=O)[O-])[C@@H](NC(C)=O)[C@@H](OP(=O)([O-])OP(=O)([O-])OC/C=C(/C)CC/C=C(/C)CC/C=C(/C)CC/C=C(/C)CC/C=C(/C)CC/C=C(/C)CC/C=C(/C)CC/C=C(\C)CC/C=C(\C)CCC=C(C)C)O[C@@H]6CO)O[C@@H]5CO)O[C@H](CO)[C@H]4O[C@@H]4O[C@H](CO)[C@@H](O*)[C@H](O)[C@H]4NC(C)=O)C(=O)[O-])C(=O)[O-])C(=O)N[C@H](C)C(=O)[O-])C(=O)[O-])[C@H]3NC(C)=O)[C@H](O)[C@H]2NC(C)=O)[C@H](O[C@H](C)C(=O)N[C@@H](C)C(=O)N[C@H](CCC(=O)N[C@@H](CCC[C@@H]([NH3+])C(=O)[O-])C(=O)N[C@H](C)C(=O)[O-])C(=O)[O-])[C@H]1NC(C)=O

Synonyms: a peptidoglycan with D,D cross-links (mycobacteria)

MetaCyc CPD-12000

Formed in:
- 4 H2O + 2 [N-acetylglucosamine-N-acetylmuramoyl-L-alanyl-D-glutamyl-L-lysyl-D-alanyl-D-alanine]2 diphospho-decaprenyl <=> 4 D-Alanine + (2Z,6Z,10Z,14Z,18Z,22Z,26Z,30Z,34E)-Decaprenyl diphosphate + a peptidoglycan with D,D cross-links  (mycobacteria) (rxn21327)
- 3 H2O + a peptidoglycan internal segment (mycobacteria) + a nascent peptidoglycan (mycobacteria) <=> 4 D-Alanine + a peptidoglycan with D,D cross-links  (mycobacteria) (rxn57353)